Organism: Bacillus subtilis 168
Source: SubtiWiki

Genes in order:
1. ydeC
2. ydzE (BSU_05140): unknown

Operon: ydeC->ydzE operon
